# alpha-Narcotine
KEGG compound C09592
Also called: Noscapine

[Properties]
- Formula: C22H23NO7
- Exact mass: 413.1475
- Mol weight: 413.42

[Reactions]
- Narcotine hemiacetal + NAD+ <=> alpha-Narcotine + NADH + H+ (R10020, EC 1.1.1.415)
- Narcotoline + S-Adenosyl-L-methionine <=> alpha-Narcotine + S-Adenosyl-L-homocysteine (R12262, EC 2.1.1.352)

[Pathways]
- Isoquinoline alkaloid biosynthesis (map00950)
- Metabolic pathways (map01100)
- Biosynthesis of secondary metabolites (map01110)

[Modules]
- Noscapine biosynthesis, (S)-reticuline => noscapine (M00946)

[Classification]
- Phytochemical compounds > Alkaloids > Alkaloids derived from tyrosine > Isoquinoline alkaloids
- Secondary metabolites in pathway maps [br08011.html] > Biosynthetic pathways and modules of secondary metabolites

[Comment]
- Same as: D01036

[Cross-references]
- CAS: 128-62-1
- PubChem: 11783
- ChEBI: 73237
- KNApSAcK: C00001891
- PDB-CCD: 08N[PDBj]
- J-GLOBAL: J9.283E
